Pathway: ADP-L-glycero-beta-D-manno-heptose biosynthesis
Organism: Shewanella amazonensis (strain ATCC BAA-1098 / SB2B)

Class: Nucleotide-sugar biosynthesis

Sub-pathway: ADP-L-glycero-beta-D-manno-heptose from D-glycero-beta-D-manno-heptose 7-phosphate
Step 1 of 4: Bifunctional protein HldE, gene hldE (Sama_0731), UniProt A1S3I3, EC 2.7.1.167, 2.7.7.70
  D-glycero-beta-D-manno-heptose 7-phosphate + ATP = D-glycero-beta-D-manno-heptose 1,7-bisphosphate + ADP + H(+) [RHEA:27473]
  D-glycero-beta-D-manno-heptose 1-phosphate + ATP + H(+) = ADP-D-glycero-beta-D-manno-heptose + diphosphate [RHEA:27465]
  Function: Catalyzes the phosphorylation of D-glycero-D-manno-heptose 7-phosphate at the C-1 position to selectively form D-glycero-beta-D-manno-heptose-1,7-bisphosphate.
  Function: Catalyzes the ADP transfer from ATP to D-glycero-beta-D-manno-heptose 1-phosphate, yielding ADP-D-glycero-beta-D-manno-heptose.
  Evidence for the pathway: by sequence model
Step 3 of 4: Bifunctional protein HldE, gene hldE (Sama_0731), UniProt A1S3I3, EC 2.7.1.167, 2.7.7.70
  D-glycero-beta-D-manno-heptose 7-phosphate + ATP = D-glycero-beta-D-manno-heptose 1,7-bisphosphate + ADP + H(+) [RHEA:27473]
  D-glycero-beta-D-manno-heptose 1-phosphate + ATP + H(+) = ADP-D-glycero-beta-D-manno-heptose + diphosphate [RHEA:27465]
  Function: Catalyzes the phosphorylation of D-glycero-D-manno-heptose 7-phosphate at the C-1 position to selectively form D-glycero-beta-D-manno-heptose-1,7-bisphosphate.
  Function: Catalyzes the ADP transfer from ATP to D-glycero-beta-D-manno-heptose 1-phosphate, yielding ADP-D-glycero-beta-D-manno-heptose.
  Evidence for the pathway: by sequence model
